MNXR198432: reaction in the MetaNetX namespace

Reaction: mupirocin C1 (MNXM1372376) + H2O (WATER) = mupirocin P (MNXM819128)
Mass and charge balanced.

The same reaction in each source database:
- ModelSEED rxn41861: (2E)-4-[(2S,4R,5R)-4,5-dihydroxy-5-({3-[(2S,3S)-3-hydroxybutan-2-yl]oxiran-2-yl}methyl)-3-oxooxan-2-yl]-3-methylbut-2-enoate = H2O + mupirocin C1
